SynGO synapse annotation of Kif21a
GO-CAM causal activity model. Organism: Rattus norvegicus.
Rationale: Figure 1: NCKX2 (SLC24A2) interacts with KIF21A in yeast two-hybrid and immunoprecipitation assays. Figure 2c,d: "We performed immunocytochemistry on cultured hippocampal neurons expressing FLAG-KIF21A. Triple immunostaining with anti-FLAG, anti-NCKX2ext and anti-NF-H revealed that endogenous NCKX2 was colocalized with FLAG-KIF21A at the axon" Figure 2g: "The line profiles of NCKX2 (green) and FLAG-KIF21A (red) fluorescence intensities as well as the PDM image demonstrate that the NCKX2/FLAG-KIF21A complexes are localized in puncta along the axon fiber and in the axon terminal" Figure 3: Axonal transport of NCKX2 is mediated by KIF21A. Figure 4: Knockdown of KIF21A abolishes the axonal transport of NCKX2. Figure 5: Knockdown of KIF21A alters calcium kinetics at the axon terminal.. Experimental description: M&M: "In brief, 2 weeks before neuronal culture, astrocytes were obtained by passing a cortical cell suspension from postnatal day 1 (P1) Sprague Dawley (SD) rat of either sex through a cell strainer (40 μm mesh; Falcon; BD Biosciences Discovery Labware), and then cultured"
Gene products: Kif21a

Annotated activities:
1. activity of Kif21a [cell-based assay, cell-free assay, confocal microscopy, direct assay, immunodetection assay, over expression analysis: PMID 22442075]
   part of: anterograde axonal transport (occurs in hippocampal formation) [PMID 22442075]